UDP-N-acetylmuramate dehydrogenase
Rhea reaction RHEA:12248 (part 2 of 2)

- Mycobacterium avium (strain 104): murB, UDP-N-acetylenolpyruvoylglucosamine reductase (A0QLK9; by sequence model)
- Mycobacterium bovis (strain ATCC BAA-935 / AF2122/97): murB, UDP-N-acetylenolpyruvoylglucosamine reductase (P65461)
- Mycobacterium bovis (strain BCG / Pasteur 1173P2): murB, UDP-N-acetylenolpyruvoylglucosamine reductase (A1KFV6; by sequence model)
- Mycobacterium bovis (strain BCG / Tokyo 172 / ATCC 35737 / TMC 1019): murB, UDP-N-acetylenolpyruvoylglucosamine reductase (C1AKG0; by sequence model)
- Mycobacterium leprae (strain Br4923): murB, UDP-N-acetylenolpyruvoylglucosamine reductase (B8ZT90; by sequence model)
- Mycobacterium leprae (strain TN): murB, UDP-N-acetylenolpyruvoylglucosamine reductase (Q9CB48)
- Mycobacterium marinum (strain ATCC BAA-535 / M): murB, UDP-N-acetylenolpyruvoylglucosamine reductase (B2HQU8; by sequence model)
- Mycobacterium sp. (strain JLS): murB, UDP-N-acetylenolpyruvoylglucosamine reductase (A3PU80; by sequence model)
- Mycobacterium sp. (strain KMS): murB, UDP-N-acetylenolpyruvoylglucosamine reductase (A1UAM4; by sequence model)
- Mycobacterium sp. (strain MCS): murB, UDP-N-acetylenolpyruvoylglucosamine reductase (Q1BEB0; by sequence model)
- Mycobacterium tuberculosis (strain ATCC 25177 / H37Ra): murB, UDP-N-acetylenolpyruvoylglucosamine reductase (A5TZL0; by sequence model)
- Mycobacterium tuberculosis (strain ATCC 25618 / H37Rv): murB, UDP-N-acetylenolpyruvoylglucosamine reductase (P9WJL9)
- Mycobacterium tuberculosis (strain CDC 1551 / Oshkosh): murB, UDP-N-acetylenolpyruvoylglucosamine reductase (P9WJL8)
- Mycobacterium ulcerans (strain Agy99): murB, UDP-N-acetylenolpyruvoylglucosamine reductase (A0PVY7; by sequence model)
- Mycolicibacterium gilvum (strain PYR-GCK) (Mycobacterium gilvum (strain PYR-GCK)): murB, UDP-N-acetylenolpyruvoylglucosamine reductase (A4T318; by sequence model)
- Mycolicibacterium paratuberculosis (strain ATCC BAA-968 / K-10) (Mycobacterium paratuberculosis): murB, UDP-N-acetylenolpyruvoylglucosamine reductase (Q73SU8; by sequence model)
- Mycolicibacterium smegmatis (strain ATCC 700084 / mc(2)155) (Mycobacterium smegmatis): murB, UDP-N-acetylenolpyruvoylglucosamine reductase (A0QQZ3; by sequence model)
- Myxococcus xanthus (strain DK1622): murB, UDP-N-acetylenolpyruvoylglucosamine reductase (Q1D0T2; by sequence model)
- Neisseria gonorrhoeae (strain ATCC 700825 / FA 1090): murB, UDP-N-acetylenolpyruvoylglucosamine reductase (Q5F9J9; by sequence model)
- Neisseria meningitidis serogroup A / serotype 4A (strain DSM 15465 / Z2491): murB, UDP-N-acetylenolpyruvoylglucosamine reductase (Q9JV28; by sequence model)
- Neisseria meningitidis serogroup B (strain ATCC BAA-335 / MC58): murB, UDP-N-acetylenolpyruvoylglucosamine reductase (Q9K016; by sequence model)
- Neisseria meningitidis serogroup C (strain 053442): murB, UDP-N-acetylenolpyruvoylglucosamine reductase (A9M3P3; by sequence model)
- Nitratidesulfovibrio vulgaris (strain ATCC 29579 / DSM 644 / CCUG 34227 / NCIMB 8303 / VKM B-1760 / Hildenborough) (Desulfovibrio vulgaris): murB, UDP-N-acetylenolpyruvoylglucosamine reductase (Q728V0; by sequence model)
- Nitrobacter hamburgensis (strain DSM 10229 / NCIMB 13809 / X14): murB, UDP-N-acetylenolpyruvoylglucosamine reductase (Q1QNU0; by sequence model)
- Nitrobacter winogradskyi (strain ATCC 25391 / DSM 10237 / CIP 104748 / NCIMB 11846 / Nb-255): murB, UDP-N-acetylenolpyruvoylglucosamine reductase (Q3STS5; by sequence model)
- Nitrosococcus oceani (strain ATCC 19707 / BCRC 17464 / JCM 30415 / NCIMB 11848 / C-107): murB, UDP-N-acetylenolpyruvoylglucosamine reductase (Q3J791; by sequence model)
- Nitrosomonas europaea (strain ATCC 19718 / CIP 103999 / KCTC 2705 / NBRC 14298): murB, UDP-N-acetylenolpyruvoylglucosamine reductase (Q82VS1; by sequence model)
- Nitrosomonas eutropha (strain DSM 101675 / C91 / Nm57): murB, UDP-N-acetylenolpyruvoylglucosamine reductase (Q0AJE3; by sequence model)
- Nitrosospira multiformis (strain ATCC 25196 / NCIMB 11849 / C 71): murB, UDP-N-acetylenolpyruvoylglucosamine reductase (Q2Y640; by sequence model)
- Nocardia farcinica (strain IFM 10152): murB, UDP-N-acetylenolpyruvoylglucosamine reductase (Q5YP42; by sequence model)
- Nostoc punctiforme (strain ATCC 29133 / PCC 73102): murB, UDP-N-acetylenolpyruvoylglucosamine reductase (B2J718; by sequence model)
- Nostoc sp. (strain PCC 7120 / SAG 25.82 / UTEX 2576): murB, UDP-N-acetylenolpyruvoylglucosamine reductase (Q8YM74; by sequence model)
- Novosphingobium aromaticivorans (strain ATCC 700278 / DSM 12444 / CCUG 56034 / CIP 105152 / NBRC 16084 / F199): murB, UDP-N-acetylenolpyruvoylglucosamine reductase (Q2G993; by sequence model)
- Oceanobacillus iheyensis (strain DSM 14371 / CIP 107618 / JCM 11309 / KCTC 3954 / HTE831): murB, UDP-N-acetylenolpyruvoylglucosamine reductase (Q8ESR4; by sequence model)
- Oleidesulfovibrio alaskensis (strain ATCC BAA-1058 / DSM 17464 / G20) (Desulfovibrio alaskensis): murB, UDP-N-acetylenolpyruvoylglucosamine reductase (Q313Q1; by sequence model)
- Orientia tsutsugamushi (strain Boryong) (Rickettsia tsutsugamushi): murB, UDP-N-acetylenolpyruvoylglucosamine reductase (A5CD21; by sequence model)
- Orientia tsutsugamushi (strain Ikeda) (Rickettsia tsutsugamushi): murB, UDP-N-acetylenolpyruvoylglucosamine reductase (B3CSQ9; by sequence model)
- Paraburkholderia phymatum (strain DSM 17167 / CIP 108236 / LMG 21445 / STM815) (Burkholderia phymatum): murB, UDP-N-acetylenolpyruvoylglucosamine reductase (B2JDU4; by sequence model)
- Paraburkholderia phytofirmans (strain DSM 17436 / LMG 22146 / PsJN) (Burkholderia phytofirmans): murB, UDP-N-acetylenolpyruvoylglucosamine reductase (B2SY64; by sequence model)
- Paraburkholderia xenovorans (strain LB400): murB, UDP-N-acetylenolpyruvoylglucosamine reductase (Q13UR0; by sequence model)
- Paracoccus denitrificans (strain Pd 1222): murB, UDP-N-acetylenolpyruvoylglucosamine reductase (A1BAL1; by sequence model)
- Paramagnetospirillum magneticum (strain ATCC 700264 / AMB-1) (Magnetospirillum magneticum): murB, UDP-N-acetylenolpyruvoylglucosamine reductase (Q2W0H1; by sequence model)
- Parasynechococcus marenigrum (strain WH8102): murB, UDP-N-acetylenolpyruvoylglucosamine reductase (Q7UA72; by sequence model)
- Parvibaculum lavamentivorans (strain DS-1 / DSM 13023 / NCIMB 13966): murB, UDP-N-acetylenolpyruvoylglucosamine reductase (A7HVU9; by sequence model)
- Pasteurella multocida (strain Pm70): murB, UDP-N-acetylenolpyruvoylglucosamine reductase (P57952)
- Pectobacterium atrosepticum (strain SCRI 1043 / ATCC BAA-672) (Erwinia carotovora subsp. atroseptica): murB, UDP-N-acetylenolpyruvoylglucosamine reductase (Q6DAP0; by sequence model)
- Pediococcus pentosaceus (strain ATCC 25745 / CCUG 21536 / LMG 10740 / 183-1w): murB, UDP-N-acetylenolpyruvoylglucosamine reductase (Q03GV3; by sequence model)
- Pelagibacter ubique (strain HTCC1062): murB, UDP-N-acetylenolpyruvoylglucosamine reductase (Q4FPK7; by sequence model)
- Pelobacter propionicus (strain DSM 2379 / NBRC 103807 / OttBd1): murB, UDP-N-acetylenolpyruvoylglucosamine reductase (A1AU59; by sequence model)
- Pelotomaculum thermopropionicum (strain DSM 13744 / JCM 10971 / SI): murB, UDP-N-acetylenolpyruvoylglucosamine reductase (A5D143; by sequence model)
- Petrotoga mobilis (strain DSM 10674 / SJ95): murB, UDP-N-acetylenolpyruvoylglucosamine reductase (A9BJV3; by sequence model)
- Phenylobacterium zucineum (strain HLK1): murB, UDP-N-acetylenolpyruvoylglucosamine reductase (B4RFG1; by sequence model)
- Photobacterium profundum (strain SS9): murB, UDP-N-acetylenolpyruvoylglucosamine reductase (Q6LLV2; by sequence model)
- Photorhabdus laumondii subsp. laumondii (strain DSM 15139 / CIP 105565 / TT01) (Photorhabdus luminescens subsp. laumondii): murB, UDP-N-acetylenolpyruvoylglucosamine reductase (Q7MYE5; by sequence model)
- Polynucleobacter asymbioticus (strain DSM 18221 / CIP 109841 / QLW-P1DMWA-1) (Polynucleobacter necessarius subsp. asymbioticus): murB, UDP-N-acetylenolpyruvoylglucosamine reductase (A4SVJ6; by sequence model)
- Porphyromonas gingivalis (strain ATCC 33277 / DSM 20709 / CIP 103683 / JCM 12257 / NCTC 11834 / 2561): murB, UDP-N-acetylenolpyruvoylglucosamine reductase (B2RJV4; by sequence model)
- Porphyromonas gingivalis (strain ATCC BAA-308 / W83): murB, UDP-N-acetylenolpyruvoylglucosamine reductase (Q7MUY2; by sequence model)
- Prochlorococcus marinus (strain MIT 9303): murB, UDP-N-acetylenolpyruvoylglucosamine reductase (A2C5M2; by sequence model)
- Prochlorococcus marinus (strain MIT 9313): murB, UDP-N-acetylenolpyruvoylglucosamine reductase (Q7V9C4; by sequence model)
- Prochlorococcus marinus (strain NATL2A): murB, UDP-N-acetylenolpyruvoylglucosamine reductase (Q46I41; by sequence model)
- Prochlorococcus marinus (strain SARG / CCMP1375 / SS120): murB, UDP-N-acetylenolpyruvoylglucosamine reductase (Q7VEJ2; by sequence model)
- Prochlorococcus marinus subsp. pastoris (strain CCMP1986 / NIES-2087 / MED4): murB, UDP-N-acetylenolpyruvoylglucosamine reductase (Q7V3P9; by sequence model)
- Protochlamydia amoebophila (strain UWE25): murB, UDP-N-acetylenolpyruvoylglucosamine reductase (Q6MAQ1; by sequence model)
- Pseudoalteromonas atlantica (strain T6c / ATCC BAA-1087): murB, UDP-N-acetylenolpyruvoylglucosamine reductase (Q15NN9; by sequence model)
- Pseudoalteromonas translucida (strain TAC 125): murB, UDP-N-acetylenolpyruvoylglucosamine reductase (Q3IJU8; by sequence model)
- Pseudomonas aeruginosa (strain ATCC 15692 / DSM 22644 / CIP 104116 / JCM 14847 / LMG 12228 / 1C / PRS 101 / PAO1): murB, UDP-N-acetylenolpyruvoylglucosamine reductase (Q9HZM7; by sequence model)
- Pseudomonas fluorescens (strain ATCC BAA-477 / NRRL B-23932 / Pf-5): murB, UDP-N-acetylenolpyruvoylglucosamine reductase (Q4KFT1; by sequence model)
- Pseudomonas fluorescens (strain Pf0-1): murB, UDP-N-acetylenolpyruvoylglucosamine reductase (Q3K8J6; by sequence model)
- Pseudomonas putida (strain ATCC 47054 / DSM 6125 / CFBP 8728 / NCIMB 11950 / KT2440): murB, UDP-N-acetylenolpyruvoylglucosamine reductase (Q88LM5; by sequence model)
- Pseudomonas savastanoi pv. phaseolicola (strain 1448A / Race 6) (Pseudomonas syringae pv. phaseolicola (strain 1448A / Race 6)): murB, UDP-N-acetylenolpyruvoylglucosamine reductase (Q48L51; by sequence model)
- Pseudomonas syringae pv. syringae (strain B728a): murB, UDP-N-acetylenolpyruvoylglucosamine reductase (Q4ZVY7; by sequence model)
- Pseudomonas syringae pv. tomato (strain ATCC BAA-871 / DC3000): murB, UDP-N-acetylenolpyruvoylglucosamine reductase (Q87YF8; by sequence model)
- Pseudothermotoga lettingae (strain ATCC BAA-301 / DSM 14385 / NBRC 107922 / TMO) (Thermotoga lettingae): murB, UDP-N-acetylenolpyruvoylglucosamine reductase (A8F4M2; by sequence model)
- Psychrobacter arcticus (strain DSM 17307 / VKM B-2377 / 273-4): murB, UDP-N-acetylenolpyruvoylglucosamine reductase (Q4FT57; by sequence model)
- Psychrobacter cryohalolentis (strain ATCC BAA-1226 / DSM 17306 / VKM B-2378 / K5): murB, UDP-N-acetylenolpyruvoylglucosamine reductase (Q1QAQ4; by sequence model)
- Psychrobacter sp. (strain PRwf-1): murB, UDP-N-acetylenolpyruvoylglucosamine reductase (A5WDI5; by sequence model)
- Ralstonia nicotianae (strain ATCC BAA-1114 / GMI1000) (Ralstonia solanacearum): murB, UDP-N-acetylenolpyruvoylglucosamine reductase (Q8XWC4; by sequence model)
- Rhizobium etli (strain ATCC 51251 / DSM 11541 / JCM 21823 / NBRC 15573 / CFN 42): murB, UDP-N-acetylenolpyruvoylglucosamine reductase (Q2K6C3; by sequence model)
- Rhizobium etli (strain CIAT 652): murB, UDP-N-acetylenolpyruvoylglucosamine reductase (B3PTV8; by sequence model)
- Rhizobium johnstonii (strain DSM 114642 / LMG 32736 / 3841) (Rhizobium leguminosarum bv. viciae): murB, UDP-N-acetylenolpyruvoylglucosamine reductase (Q1ME35; by sequence model)
- Rhizobium leguminosarum bv. trifolii (strain WSM2304): murB, UDP-N-acetylenolpyruvoylglucosamine reductase (B5ZWJ2; by sequence model)
- Rhizobium meliloti (strain 1021) (Ensifer meliloti) (Sinorhizobium meliloti): murB, UDP-N-acetylenolpyruvoylglucosamine reductase (Q92NM1; by sequence model)
- Rhizobium rhizogenes (strain K84 / ATCC BAA-868) (Agrobacterium radiobacter): murB, UDP-N-acetylenolpyruvoylglucosamine reductase (B9JH49; by sequence model)
- Rhizorhabdus wittichii (strain DSM 6014 / CCUG 31198 / JCM 15750 / NBRC 105917 / EY 4224 / RW1) (Sphingomonas wittichii): murB, UDP-N-acetylenolpyruvoylglucosamine reductase (A5VDC3; by sequence model)
- Rhodopirellula baltica (strain DSM 10527 / NCIMB 13988 / SH1): murB, UDP-N-acetylenolpyruvoylglucosamine reductase (Q7UVF9; by sequence model)
- Rhodopseudomonas palustris (strain ATCC BAA-98 / CGA009): murB, UDP-N-acetylenolpyruvoylglucosamine reductase (P61616; by sequence model)
- Rhodopseudomonas palustris (strain BisA53): murB, UDP-N-acetylenolpyruvoylglucosamine reductase (Q07PT0; by sequence model)
- Rhodopseudomonas palustris (strain BisB18): murB, UDP-N-acetylenolpyruvoylglucosamine reductase (Q211U0; by sequence model)
- Rhodopseudomonas palustris (strain BisB5): murB, UDP-N-acetylenolpyruvoylglucosamine reductase (Q133X3; by sequence model)
- Rhodopseudomonas palustris (strain HaA2): murB, UDP-N-acetylenolpyruvoylglucosamine reductase (Q2IYK4; by sequence model)
- Rhodopseudomonas palustris (strain TIE-1): murB, UDP-N-acetylenolpyruvoylglucosamine reductase (B3QFM9; by sequence model)
- Rhodospirillum rubrum (strain ATCC 11170 / ATH 1.1.1 / DSM 467 / LMG 4362 / NCIMB 8255 / S1): murB, UDP-N-acetylenolpyruvoylglucosamine reductase (Q2RVU6; by sequence model)
- Rickettsia akari (strain Hartford): murB, UDP-N-acetylenolpyruvoylglucosamine reductase (A8GMP7; by sequence model)
- Rickettsia bellii (strain OSU 85-389): murB, UDP-N-acetylenolpyruvoylglucosamine reductase (A8GW95; by sequence model)
- Rickettsia bellii (strain RML369-C): murB, UDP-N-acetylenolpyruvoylglucosamine reductase (Q1RHX1; by sequence model)
- Rickettsia canadensis (strain McKiel): murB, UDP-N-acetylenolpyruvoylglucosamine reductase (A8EXZ7; by sequence model)
- Rickettsia conorii (strain ATCC VR-613 / Malish 7): murB, UDP-N-acetylenolpyruvoylglucosamine reductase (Q92IT8)
- Rickettsia felis (strain ATCC VR-1525 / URRWXCal2) (Rickettsia azadi): murB, UDP-N-acetylenolpyruvoylglucosamine reductase (Q4UKP0; by sequence model)
- Rickettsia massiliae (strain Mtu5): murB, UDP-N-acetylenolpyruvoylglucosamine reductase (A8F109; by sequence model)
- Rickettsia peacockii (strain Rustic): murB, UDP-N-acetylenolpyruvoylglucosamine reductase (C4K125; by sequence model)
- Rickettsia prowazekii (strain Madrid E): murB, UDP-N-acetylenolpyruvoylglucosamine reductase (Q9ZDS7)
- Rickettsia rickettsii (strain Iowa): murB, UDP-N-acetylenolpyruvoylglucosamine reductase (B0BWS1; by sequence model)
- Rickettsia rickettsii (strain Sheila Smith): murB, UDP-N-acetylenolpyruvoylglucosamine reductase (A8GRC0; by sequence model)
- Rickettsia typhi (strain ATCC VR-144 / Wilmington): murB, UDP-N-acetylenolpyruvoylglucosamine reductase (Q68XC1; by sequence model)
- Roseobacter denitrificans (strain ATCC 33942 / OCh 114) (Erythrobacter sp. (strain OCh 114)) (Roseobacter denitrificans): murB, UDP-N-acetylenolpyruvoylglucosamine reductase (Q163J3; by sequence model)
- Rubrobacter xylanophilus (strain DSM 9941 / JCM 11954 / NBRC 16129 / PRD-1): murB, UDP-N-acetylenolpyruvoylglucosamine reductase (Q1ASA8; by sequence model)
- Ruegeria pomeroyi (strain ATCC 700808 / DSM 15171 / DSS-3) (Silicibacter pomeroyi): murB, UDP-N-acetylenolpyruvoylglucosamine reductase (Q5LU58; by sequence model)
- Ruegeria sp. (strain TM1040) (Silicibacter sp.): murB, UDP-N-acetylenolpyruvoylglucosamine reductase (Q1GIU8; by sequence model)
- Saccharopolyspora erythraea (strain ATCC 11635 / DSM 40517 / JCM 4748 / NBRC 13426 / NCIMB 8594 / NRRL 2338): murB, UDP-N-acetylenolpyruvoylglucosamine reductase (A4FQ15; by sequence model)
- Salinispora arenicola (strain CNS-205): murB, UDP-N-acetylenolpyruvoylglucosamine reductase (A8LZF8; by sequence model)
- Salmonella choleraesuis (strain SC-B67): murB, UDP-N-acetylenolpyruvoylglucosamine reductase (Q57H81; by sequence model)
- Salmonella paratyphi A (strain ATCC 9150 / SARB42): murB, UDP-N-acetylenolpyruvoylglucosamine reductase (Q5PK78; by sequence model)
- Salmonella typhi: murB, UDP-N-acetylenolpyruvoylglucosamine reductase (Q8Z316; by sequence model)
- Salmonella typhimurium (strain LT2 / SGSC1412 / ATCC 700720): murB, UDP-N-acetylenolpyruvoylglucosamine reductase (P37417)
- Shewanella baltica (strain OS195): murB, UDP-N-acetylenolpyruvoylglucosamine reductase (A9KW85; by sequence model)
- Shewanella oneidensis (strain ATCC 700550 / JCM 31522 / CIP 106686 / LMG 19005 / NCIMB 14063 / MR-1): murB, UDP-N-acetylenolpyruvoylglucosamine reductase (Q8EK85; by sequence model)
- Shewanella sediminis (strain HAW-EB3): murB, UDP-N-acetylenolpyruvoylglucosamine reductase (A8G1G4; by sequence model)
- Shewanella sp. (strain ANA-3): murB, UDP-N-acetylenolpyruvoylglucosamine reductase (A0KRK7; by sequence model)
- Shewanella sp. (strain MR-4): murB, UDP-N-acetylenolpyruvoylglucosamine reductase (Q0HNV5; by sequence model)
- Shewanella sp. (strain MR-7): murB, UDP-N-acetylenolpyruvoylglucosamine reductase (Q0I0C3; by sequence model)
- Shigella boydii serotype 4 (strain Sb227): murB, UDP-N-acetylenolpyruvoylglucosamine reductase (Q31U21; by sequence model)
- Shigella dysenteriae serotype 1 (strain Sd197): murB, UDP-N-acetylenolpyruvoylglucosamine reductase (Q32AE8; by sequence model)
- Shigella flexneri: murB, UDP-N-acetylenolpyruvoylglucosamine reductase (Q83PC7; by sequence model)
- Shigella sonnei (strain Ss046): murB, UDP-N-acetylenolpyruvoylglucosamine reductase (Q3YV08; by sequence model)
- Shouchella clausii (strain KSM-K16) (Alkalihalobacillus clausii): murB, UDP-N-acetylenolpyruvoylglucosamine reductase (Q5WAV8; by sequence model)
- Sinorhizobium fredii (strain NBRC 101917 / NGR234): murB, UDP-N-acetylenolpyruvoylglucosamine reductase (C3MEM7; by sequence model)
- Sinorhizobium medicae (strain WSM419) (Ensifer medicae): murB, UDP-N-acetylenolpyruvoylglucosamine reductase (A6UB83; by sequence model)
- Solibacter usitatus (strain Ellin6076): murB, UDP-N-acetylenolpyruvoylglucosamine reductase (Q01NJ5; by sequence model)
- Sphingopyxis alaskensis (strain DSM 13593 / LMG 18877 / RB2256) (Sphingomonas alaskensis): murB, UDP-N-acetylenolpyruvoylglucosamine reductase (Q1GRY1; by sequence model)
- Staphylococcus aureus: murB, UDP-N-acetylenolpyruvoylglucosamine reductase (P61431; by sequence model)
- Staphylococcus aureus (strain COL): murB, UDP-N-acetylenolpyruvoylglucosamine reductase (Q5HHT2; by sequence model)
- Staphylococcus aureus (strain JH1): murB, UDP-N-acetylenolpyruvoylglucosamine reductase (A6TZL7; by sequence model)
- Staphylococcus aureus (strain JH9): murB, UDP-N-acetylenolpyruvoylglucosamine reductase (A5IQU2; by sequence model)
- Staphylococcus aureus (strain MRSA252): murB, UDP-N-acetylenolpyruvoylglucosamine reductase (Q6GIQ3; by sequence model)
- Staphylococcus aureus (strain MSSA476): murB, UDP-N-acetylenolpyruvoylglucosamine reductase (Q6GB92; by sequence model)
- Staphylococcus aureus (strain MW2): murB, UDP-N-acetylenolpyruvoylglucosamine reductase (P61432; by sequence model)
- Staphylococcus aureus (strain Mu3 / ATCC 700698): murB, UDP-N-acetylenolpyruvoylglucosamine reductase (A7WZM9; by sequence model)
- Staphylococcus aureus (strain Mu50 / ATCC 700699): murB, UDP-N-acetylenolpyruvoylglucosamine reductase (P65462; by sequence model)
- Staphylococcus aureus (strain N315): murB, UDP-N-acetylenolpyruvoylglucosamine reductase (P65463; by sequence model)
- Staphylococcus aureus (strain NCTC 8325 / PS 47): murB, UDP-N-acetylenolpyruvoylglucosamine reductase (Q2G069; by sequence model)
- Staphylococcus aureus (strain Newman): murB, UDP-N-acetylenolpyruvoylglucosamine reductase (A6QF47; by sequence model)
- Staphylococcus aureus (strain USA300 / TCH1516): murB, UDP-N-acetylenolpyruvoylglucosamine reductase (A8Z012; by sequence model)
- Staphylococcus aureus (strain USA300): murB, UDP-N-acetylenolpyruvoylglucosamine reductase (Q2FIQ3; by sequence model)
- Staphylococcus aureus (strain bovine RF122 / ET3-1): murB, UDP-N-acetylenolpyruvoylglucosamine reductase (Q2YSJ1; by sequence model)
- Staphylococcus carnosus (strain TM300): murB, UDP-N-acetylenolpyruvoylglucosamine reductase (B9DJN5; by sequence model)
- Staphylococcus epidermidis (strain ATCC 12228 / FDA PCI 1200): murB, UDP-N-acetylenolpyruvoylglucosamine reductase (Q8CPZ7; by sequence model)
- Staphylococcus epidermidis (strain ATCC 35984 / DSM 28319 / BCRC 17069 / CCUG 31568 / BM 3577 / RP62A): murB, UDP-N-acetylenolpyruvoylglucosamine reductase (Q5HQZ1; by sequence model)
- Staphylococcus haemolyticus (strain JCSC1435): murB, UDP-N-acetylenolpyruvoylglucosamine reductase (Q4L4G3; by sequence model)
- Staphylococcus saprophyticus subsp. saprophyticus (strain ATCC 15305 / DSM 20229 / NCIMB 8711 / NCTC 7292 / S-41): murB, UDP-N-acetylenolpyruvoylglucosamine reductase (Q49VT7; by sequence model)
- Streptococcus agalactiae serotype III (strain NEM316): murB, UDP-N-acetylenolpyruvoylglucosamine reductase (P65464; by sequence model)
- Streptococcus agalactiae serotype Ia (strain ATCC 27591 / A909 / CDC SS700): murB, UDP-N-acetylenolpyruvoylglucosamine reductase (Q3K0Y5; by sequence model)
- Streptococcus agalactiae serotype V (strain ATCC BAA-611 / 2603 V/R): murB, UDP-N-acetylenolpyruvoylglucosamine reductase (P65465; by sequence model)
- Streptococcus equi subsp. equi (strain 4047): murB, UDP-N-acetylenolpyruvoylglucosamine reductase (C0MA63; by sequence model)
- Streptococcus equi subsp. zooepidemicus (strain H70): murB, UDP-N-acetylenolpyruvoylglucosamine reductase (C0MEX9; by sequence model)
- Streptococcus gordonii (strain Challis / ATCC 35105 / BCRC 15272 / CH1 / DL1 / V288): murB, UDP-N-acetylenolpyruvoylglucosamine reductase (A8AWE3; by sequence model)
- Streptococcus mutans serotype c (strain ATCC 700610 / UA159): murB, UDP-N-acetylenolpyruvoylglucosamine reductase (Q8DUF8; by sequence model)
- Streptococcus pneumoniae (strain 70585): murB, UDP-N-acetylenolpyruvoylglucosamine reductase (C1C7Z0; by sequence model)
- Streptococcus pneumoniae (strain ATCC 700669 / Spain 23F-1): murB, UDP-N-acetylenolpyruvoylglucosamine reductase (B8ZKN7; by sequence model)
- Streptococcus pneumoniae (strain ATCC BAA-255 / R6): murB, UDP-N-acetylenolpyruvoylglucosamine reductase (P65467; by sequence model)
- Streptococcus pneumoniae (strain CGSP14): murB, UDP-N-acetylenolpyruvoylglucosamine reductase (B2IQK6; by sequence model)
- Streptococcus pneumoniae (strain Hungary19A-6): murB, UDP-N-acetylenolpyruvoylglucosamine reductase (B1ICI9; by sequence model)
- Streptococcus pneumoniae (strain JJA): murB, UDP-N-acetylenolpyruvoylglucosamine reductase (C1CEX8; by sequence model)
- Streptococcus pneumoniae (strain P1031): murB, UDP-N-acetylenolpyruvoylglucosamine reductase (C1CL98; by sequence model)
- Streptococcus pneumoniae (strain Taiwan19F-14): murB, UDP-N-acetylenolpyruvoylglucosamine reductase (C1CQW7; by sequence model)
- Streptococcus pneumoniae serotype 19F (strain G54): murB, UDP-N-acetylenolpyruvoylglucosamine reductase (B5E5P6; by sequence model)
- Streptococcus pneumoniae serotype 2 (strain D39 / NCTC 7466): murB, UDP-N-acetylenolpyruvoylglucosamine reductase (Q04JV9; by sequence model)
- Streptococcus pneumoniae serotype 4 (strain ATCC BAA-334 / TIGR4): murB, UDP-N-acetylenolpyruvoylglucosamine reductase (P65466; by sequence model)
- Streptococcus pyogenes serotype M1: murB, UDP-N-acetylenolpyruvoylglucosamine reductase (Q99ZS9; by sequence model)
- Streptococcus pyogenes serotype M12 (strain MGAS2096): murB, UDP-N-acetylenolpyruvoylglucosamine reductase (Q1JBV7; by sequence model)
- Streptococcus pyogenes serotype M12 (strain MGAS9429): murB, UDP-N-acetylenolpyruvoylglucosamine reductase (Q1JLT8; by sequence model)
- Streptococcus pyogenes serotype M18 (strain MGAS8232): murB, UDP-N-acetylenolpyruvoylglucosamine reductase (Q8P150; by sequence model)
- Streptococcus pyogenes serotype M2 (strain MGAS10270): murB, UDP-N-acetylenolpyruvoylglucosamine reductase (Q1JGY8; by sequence model)
- Streptococcus pyogenes serotype M28 (strain MGAS6180): murB, UDP-N-acetylenolpyruvoylglucosamine reductase (Q48TP5; by sequence model)
- Streptococcus pyogenes serotype M3 (strain ATCC BAA-595 / MGAS315): murB, UDP-N-acetylenolpyruvoylglucosamine reductase (P0DC48; by sequence model)
- Streptococcus pyogenes serotype M3 (strain SSI-1): murB, UDP-N-acetylenolpyruvoylglucosamine reductase (P0DC49; by sequence model)
- Streptococcus pyogenes serotype M4 (strain MGAS10750): murB, UDP-N-acetylenolpyruvoylglucosamine reductase (Q1J6Q7; by sequence model)
- Streptococcus pyogenes serotype M49 (strain NZ131): murB, UDP-N-acetylenolpyruvoylglucosamine reductase (B5XLF2; by sequence model)
- Streptococcus pyogenes serotype M5 (strain Manfredo): murB, UDP-N-acetylenolpyruvoylglucosamine reductase (A2REL5; by sequence model)
- Streptococcus pyogenes serotype M6 (strain ATCC BAA-946 / MGAS10394): murB, UDP-N-acetylenolpyruvoylglucosamine reductase (Q5XCA5; by sequence model)
- Streptococcus sanguinis (strain SK36): murB, UDP-N-acetylenolpyruvoylglucosamine reductase (A3CMQ6; by sequence model)
- Streptococcus suis (strain 05ZYH33): murB, UDP-N-acetylenolpyruvoylglucosamine reductase (A4VUI1; by sequence model)
- Streptococcus suis (strain 98HAH33): murB, UDP-N-acetylenolpyruvoylglucosamine reductase (A4W0S3; by sequence model)
- Streptococcus thermophilus (strain ATCC BAA-250 / LMG 18311): murB, UDP-N-acetylenolpyruvoylglucosamine reductase (Q5M396; by sequence model)
- Streptococcus thermophilus (strain ATCC BAA-491 / LMD-9): murB, UDP-N-acetylenolpyruvoylglucosamine reductase (Q03JH0; by sequence model)
- Streptococcus thermophilus (strain CNRZ 1066): murB, UDP-N-acetylenolpyruvoylglucosamine reductase (Q5LYN3; by sequence model)
- Streptococcus uberis (strain ATCC BAA-854 / 0140J): murB, UDP-N-acetylenolpyruvoylglucosamine reductase (B9DRZ6; by sequence model)
- Streptomyces avermitilis (strain ATCC 31267 / DSM 46492 / JCM 5070 / NBRC 14893 / NCIMB 12804 / NRRL 8165 / MA-4680): murB, UDP-N-acetylenolpyruvoylglucosamine reductase (Q82DR4; by sequence model)
- Streptomyces coelicolor (strain ATCC BAA-471 / A3(2) / M145): murB, UDP-N-acetylenolpyruvoylglucosamine reductase (Q9L0L7; by sequence model)
- Symbiobacterium thermophilum (strain DSM 24528 / JCM 14929 / IAM 14863 / T): murB2, UDP-N-acetylenolpyruvoylglucosamine reductase 2 (Q67Q47; by sequence model); murB1, UDP-N-acetylenolpyruvoylglucosamine reductase 1 (Q67RL6; by sequence model)
- Synechococcus elongatus (strain ATCC 33912 / PCC 7942 / FACHB-805) (Anacystis nidulans R2): murB, UDP-N-acetylenolpyruvoylglucosamine reductase (P95837)
- Synechococcus sp. (strain ATCC 27144 / PCC 6301 / SAUG 1402/1) (Anacystis nidulans): murB, UDP-N-acetylenolpyruvoylglucosamine reductase (Q5MZH9; by sequence model)
- Synechococcus sp. (strain CC9311): murB, UDP-N-acetylenolpyruvoylglucosamine reductase (Q0IE56; by sequence model)
- Synechococcus sp. (strain CC9605): murB, UDP-N-acetylenolpyruvoylglucosamine reductase (Q3ANM5; by sequence model)
- Synechococcus sp. (strain JA-3-3Ab) (Cyanobacteria bacterium Yellowstone A-Prime): murB, UDP-N-acetylenolpyruvoylglucosamine reductase (Q2JTH4; by sequence model)
- Synechococcus sp. (strain RCC307): murB, UDP-N-acetylenolpyruvoylglucosamine reductase (A5GPX0; by sequence model)
- Synechococcus sp. (strain WH7803): murB, UDP-N-acetylenolpyruvoylglucosamine reductase (A5GHN8; by sequence model)
- Synechocystis sp. (strain ATCC 27184 / PCC 6803 / Kazusa): murB, UDP-N-acetylenolpyruvoylglucosamine reductase (P74529)
- Syntrophobacter fumaroxidans (strain DSM 10017 / MPOB): murB, UDP-N-acetylenolpyruvoylglucosamine reductase (A0LNZ0; by sequence model)
- Syntrophomonas wolfei subsp. wolfei (strain DSM 2245B / Goettingen): murB, UDP-N-acetylenolpyruvoylglucosamine reductase (Q0AY75; by sequence model)
- Syntrophotalea carbinolica (strain DSM 2380 / NBRC 103641 / GraBd1) (Pelobacter carbinolicus): murB, UDP-N-acetylenolpyruvoylglucosamine reductase (Q3A2G8; by sequence model)
- Syntrophus aciditrophicus (strain SB): murB, UDP-N-acetylenolpyruvoylglucosamine reductase (Q2LR56; by sequence model)
- Thermobifida fusca (strain YX): murB, UDP-N-acetylenolpyruvoylglucosamine reductase (Q47LH5; by sequence model)
- Thermosipho melanesiensis (strain DSM 12029 / CIP 104789 / BI429): murB, UDP-N-acetylenolpyruvoylglucosamine reductase (A6LN73; by sequence model)
- Thermosynechococcus vestitus (strain NIES-2133 / IAM M-273 / BP-1): murB, UDP-N-acetylenolpyruvoylglucosamine reductase (Q8DLV6; by sequence model)
- Thermotoga maritima (strain ATCC 43589 / DSM 3109 / JCM 10099 / NBRC 100826 / MSB8): murB, UDP-N-acetylenolpyruvoylglucosamine reductase (Q9X239)
- Thermotoga petrophila (strain ATCC BAA-488 / DSM 13995 / JCM 10881 / RKU-1): murB, UDP-N-acetylenolpyruvoylglucosamine reductase (A5ILF5; by sequence model)
- Thermotoga sp. (strain RQ2): murB, UDP-N-acetylenolpyruvoylglucosamine reductase (B1LAW8; by sequence model)
- Thermus thermophilus (strain ATCC 27634 / DSM 579 / HB8): murB, UDP-N-acetylenolpyruvoylglucosamine reductase (Q5SJC8; by sequence model)
- Thermus thermophilus (strain ATCC BAA-163 / DSM 7039 / HB27): murB, UDP-N-acetylenolpyruvoylglucosamine reductase (Q72JP7; by sequence model)
- Thiobacillus denitrificans (strain ATCC 25259 / T1): murB, UDP-N-acetylenolpyruvoylglucosamine reductase (Q3SMH1; by sequence model)
- Treponema denticola (strain ATCC 35405 / DSM 14222 / CIP 103919 / JCM 8153 / KCTC 15104): murB, UDP-N-acetylenolpyruvoylglucosamine reductase (Q73RJ5; by sequence model)
- Treponema pallidum (strain DSM 117211 / Nichols): murB, UDP-N-acetylenolpyruvoylglucosamine reductase (O83128)
- Trichlorobacter lovleyi (strain ATCC BAA-1151 / DSM 17278 / SZ) (Geobacter lovleyi): murB, UDP-N-acetylenolpyruvoylglucosamine reductase (B3E3Y0; by sequence model)
- Trichormus variabilis (strain ATCC 29413 / PCC 7937) (Anabaena variabilis): murB, UDP-N-acetylenolpyruvoylglucosamine reductase (Q3MAP7; by sequence model)
- Tropheryma whipplei (strain TW08/27) (Whipple's bacillus): murB, UDP-N-acetylenolpyruvoylglucosamine reductase (Q83HA7; by sequence model)
- Tropheryma whipplei (strain Twist) (Whipple's bacillus): murB, UDP-N-acetylenolpyruvoylglucosamine reductase (Q83FK5; by sequence model)
- Vibrio cholerae serotype O1 (strain ATCC 39315 / El Tor Inaba N16961): murB, UDP-N-acetylenolpyruvoylglucosamine reductase (Q9KV40; by sequence model)
- Vibrio cholerae serotype O1 (strain ATCC 39541 / Classical Ogawa 395 / O395): murB, UDP-N-acetylenolpyruvoylglucosamine reductase (A5F3P9; by sequence model)
- Vibrio parahaemolyticus serotype O3:K6 (strain RIMD 2210633): murB, UDP-N-acetylenolpyruvoylglucosamine reductase (Q87KP5; by sequence model)
- Vibrio vulnificus (strain CMCP6): murB, UDP-N-acetylenolpyruvoylglucosamine reductase (Q8DD33; by sequence model)
- Vibrio vulnificus (strain YJ016): murB, UDP-N-acetylenolpyruvoylglucosamine reductase (Q7MGQ8; by sequence model)
- Wigglesworthia glossinidia brevipalpis: murB, UDP-N-acetylenolpyruvoylglucosamine reductase (Q8D243; by sequence model)
- Wolbachia pipientis subsp. Culex pipiens (strain wPip): murB, UDP-N-acetylenolpyruvoylglucosamine reductase (B3CPS8; by sequence model)
- Wolbachia pipientis wMel: murB, UDP-N-acetylenolpyruvoylglucosamine reductase (Q73HL4; by sequence model)
- Wolbachia sp. subsp. Brugia malayi (strain TRS): murB, UDP-N-acetylenolpyruvoylglucosamine reductase (Q5GRK8; by sequence model)
- Wolbachia sp. subsp. Drosophila simulans (strain wRi): murB, UDP-N-acetylenolpyruvoylglucosamine reductase (C0R2M2; by sequence model)
- Xanthomonas campestris pv. campestris (strain 8004): murB, UDP-N-acetylenolpyruvoylglucosamine reductase (Q4UTX4; by sequence model)
- Xanthomonas campestris pv. campestris (strain ATCC 33913 / DSM 3586 / NCPPB 528 / LMG 568 / P 25): murB, UDP-N-acetylenolpyruvoylglucosamine reductase (Q8P9R1; by sequence model)
- Xanthomonas campestris pv. campestris (strain B100): murB, UDP-N-acetylenolpyruvoylglucosamine reductase (B0RTS4; by sequence model)
- Xanthomonas citri pv. citri (strain 306): murB, UDP-N-acetylenolpyruvoylglucosamine reductase (Q8PLJ3; by sequence model)
- Xanthomonas euvesicatoria pv. vesicatoria (strain 85-10) (Xanthomonas campestris pv. vesicatoria): murB, UDP-N-acetylenolpyruvoylglucosamine reductase (Q3BUJ8; by sequence model)
- Xanthomonas oryzae pv. oryzae (strain KACC10331 / KXO85): murB, UDP-N-acetylenolpyruvoylglucosamine reductase (Q5H0N1; by sequence model)
- Xanthomonas oryzae pv. oryzae (strain MAFF 311018): murB, UDP-N-acetylenolpyruvoylglucosamine reductase (Q2P3M1; by sequence model)
- Xanthomonas oryzae pv. oryzae (strain PXO99A): murB, UDP-N-acetylenolpyruvoylglucosamine reductase (B2SLC0; by sequence model)
- Xylella fastidiosa (strain 9a5c): murB, UDP-N-acetylenolpyruvoylglucosamine reductase (Q9PAE6; by sequence model)
- Xylella fastidiosa (strain M12): murB, UDP-N-acetylenolpyruvoylglucosamine reductase (B0U5I2; by sequence model)
- Xylella fastidiosa (strain M23): murB, UDP-N-acetylenolpyruvoylglucosamine reductase (B2I9T6; by sequence model)
- Xylella fastidiosa (strain Temecula1 / ATCC 700964): murB, UDP-N-acetylenolpyruvoylglucosamine reductase (Q87A76; by sequence model)
- Yersinia pestis: murB, UDP-N-acetylenolpyruvoylglucosamine reductase (Q8ZAN4; by sequence model)
- Yersinia pseudotuberculosis serotype I (strain IP32953): murB, UDP-N-acetylenolpyruvoylglucosamine reductase (Q66FR3; by sequence model)
- Zymomonas mobilis subsp. mobilis (strain ATCC 31821 / ZM4 / CP4): murB, UDP-N-acetylenolpyruvoylglucosamine reductase (Q9RNM8; by sequence model)

Literature: PMID:4394163, PMID:11699883, PMID:4717533
